Phosphataese
Organism: Homo sapiens
Source: Wang, function

Members (32):
1. CDC25A, CDC25C, DUSP1, DUSP10, DUSP3, DUSP4, DUSP6, DUSP9, FAP, HDAC5, INPP5D, INPPL1, PLCD1, PPA1, PPM1A, PPM1B, PPM1F, PPP1CC, PPP1R12B, PPP2R5C, PPP3R2, PPP5C, PTEN, PTPA, PTPN1, PTPN11, PTPN12, PTPN5, PTPN6, PTPRA, PTPRC, SH3KBP1